Pathway figure: G protein signalling pathway of Botrytis cinerea
Paper: Structural composition and functional diversities of G proteins in fungi. Yuanyuan Xia, et al. Mycology. 2025 Aug 31;17(2). PMC13267034, F5
Automatic matches of the figure's words to Homo sapiens gene names (unchecked): CAMP

Caption: The G protein signalling pathway of Botrytis cinerea. G proteins are essential for pathogenicity, conidiation, and vegetative growth in B. cinerea. Studies indicate that both Bcg3 and Bcgb1 are involved in the cAMP and MAPK signalling pathways. Gα: Bcg1, Bcg2, and Bcg3; Gβγ: Bcgb1; Gγ: Bcgg1; Bac, adenylate cyclase. The dotted line represents the speculated result, and the solid line represents the verified result. This figure was created with BioGDP.com
